mithramycin A
organism not stated, Comparative Toxicogenomics Database, MeSH C066851

Mithramycin A results in decreased activity of protein:
- SP1 (PMID 17124180)
